Binding, Transthyretin in serum
Key event 957, AOP-Wiki

Level of organisation: Molecular
Organ: serum
Component: process binding (GO:0005488), object transthyretin (PR:000016801), action increased
Downstream events: Displacement, Serum thyroxine (T4) from transthyretin; Displacement, Serum thyroxine (T4) from carrier protein
Taxa (evidence): Homo sapiens (high), Bubalus bubalis (high), Rattus norvegicus (high), Mus musculus (high), Gallus gallus (high), Sus scrofa (high), Pan troglodytes (high), Monodelphis domestica (high), Xenopus tropicalis (high), Bos taurus (high), Macaca mulatta (high), Meleagris gallopavo (high), Canis lupus familiaris (high), Ovis aries (high), Erinaceus europaeus (high), mammals (high), fish (moderate)

Part of:
- Interference with thyroid serum binding protein transthyretin and subsequent adverse human neurodevelopmental toxicity (AOP 152, as molecular initiating event)
- Competitive binding to thyroid hormone carrier protein transthyretin (TTR) leading to altered amphibian metamorphosis (AOP 366, as molecular initiating event)

How it works:
The key event that initiates this AOP (i.e. the MIE) is binding of a xenobiotic to the thyroxine (T4)-binding site of transthyretin (TTR), displacing T4 from the binding site(s) of TTR and adding this to the pool of free T4 in serum, which is normally roughly 0.02% (20 pM) of total T4 (100 nM) [in CSF, free T4 is roughly 1.4% (70 pM) of total T4 (2-3 nM)](Schweizer and Kohrle 2013).
TTR has been found to bind with a number of ligands, including pharmacologic agents as well as flavonoids and halogenated aromatic compounds, with differing strengths with some xenobiotics found to be possessing a binding affinity equal to or stronger than T4 (i.e. "competitive binder"). Studies with other xenobiotics with similar structural characteristics have found that a higher degree of halogen substitution, as well as placement on the ring relative to the hydroxyl group, increases binding affinity (Chauhan et al. 2000, Lans et al. 1993, Lans et al. 1994, Ren and Guo 2012, van den Berg 1990, van den Berg et al. 1991, Weiss et al 2015). Weiss et al (2015) compiled a database of almost 150 compounds found to bind to TTR and 52 of these were found to have higher affinity than T4 and thus, could be considered competitive binders in serum.
The function of the serum protein TTR is to deliver T4 to target cells in the liver, tight junctions, etc. where it is facilitated across the membrane via specific receptors and converted to the active form T3, where it can activate nuclear receptors. TTR facilitates passage across key tight junctions, such as the blood-brain barrier, the CSF barrier and transplacentally, and the interruption of thyroid serum protein-assisted transport during certain developmental windows can lead to profound developmental neurotoxicity (i.e. cretinism). It should be noted, though, that in mammals with all three functional serum transport proteins (TTR, albumin and TBG), substantial reductions in total T4 can be observed with little to no adverse effect due to overall redundancy of this system. In this scenario, roughly 75% of serum T4 is bound to TBG, 15% to TTR and up to 5% for to albumin (OECD DRP 2012). That being said, TTR is the sole transport protein in the CSF and T4 is not biosynthesized by the fetus until the second trimester - thus, the mother is the sole source of T4 for the fetus during early gestation and this appears to be the developmental window of greatest concern to human physiology (for example, see Loubiere et al 2010).

How it is measured or detected:
Methods that have been previously reviewed and approved by a recognized authority should be included in the Overview section above. All other methods, including those well established in the published literature, should be described here. Consider the following criteria when describing each method: 1. Is the assay fit for purpose? 2. Is the assay directly or indirectly (i.e. a surrogate) related to a key event relevant to the final adverse effect in question? 3. Is the assay repeatable? 4. Is the assay reproducible?
Transthyretin is a 55-kDa tetramer protein composed of two identical monomer subunits, each of which is formed by two four-stranded beta sheets, which are assembled around the central channel of the protein (Blake et al. 1978). This central channel contains two identical binding sites; however, there is a 100-fold difference in binding constants between the first and second T4 molecule bound and this "negative cooperativity" results in a 1:1 relationship between T4 and TTR in terms of protein transport in serum (Ferguson et al. 1975). The phenolic hydroxyl and iodine substitutions on the phenolic ring of T4 are important structural characteristics that differentiate ability to bind to TTR, as opposed to other serum binding proteins like TBG (Andrea et al. 1980). T4 binds to TTR in one of two ways: "forward" and "reverse" mode. In forward mode, the phenolic ring of T4 is buried deeply in the TTR binding site while this ring interacts with residues at the entrance of the binding channel in reverse mode (Lans et al 1993). Detailed structural analysis of the protein is available from X-ray crystallography (Rerat and Schwick 1967; Blake et al 1977).
There are three main in vitro approaches to measuring binding affinity between TTR and its ligands: radioligand-binding assays (RLBAs), surface plasmon resonance (SPR) and fluorescence displacement. Biochemical (in chemico) approaches using GC/MS or LC/MS also exist that use recombinant (rTTR) and display limits of detection in the low nM range, including a multi-mode, ultra-high-performance LC method and anon-radioactive label, [13C6]-T4 (Aqai et al 2012).
Van den Berg et al (1991) used an in vitro competitive radioligand binding assay with gel-filtration procedure modified from Somack et al (1982) as well to screen 65 compounds from 12 chemical classes for evidence of interference with the T4 binding site of TTR using a radioligand binding assay and reported results semi-quantitatively, while previous work using the same method on chlorinated phenols found that affinity rose with degree of chlorination (pentachlorophenol displayed an IC50 of 2.3 x 108 M; derived Ka = 1.2 x 108 M-1) versus the natural ligand (T4; 4 x 108 M)(Van Den Berg, 1990).
Lans et al (1993, 1994) used purified TTR and T4 [125I] as a displaceable radioligand and gel-filtration procedure modified from Somack et al (1982) to study hydroxylated PCBs PCDDs and PCDFs and found many competitive binders in all classes; again, dependent on degree of chlorination, presence and placement of hydroxyl atom relative to chlorine placement (IC50 in 6.5-25 nM range; Ka = 0.78-3.95 x 108 M-1) versus the natural ligand (T4, Ka = 2.05 x 107 M-1). Meerts et al (2000) studied PBDEs and related compounds (pentabromophenol, Tetrabromobisphenol A) and found multiple competitive binders (IC50 range 7.7 - 67 nM; Ka = 4.3 - 38 x 107 M-1) versus the natural ligand (T4; IC50 = 80.7 nM; Ka = 3.5 x 107 M-1).
Cao et al (2010) used a novel fluorescence displacement method using a protein-binding probe that fluoresces when bound, and the intensity of which dips following displacement for a ligand. Analyte titration curves are used to derive IC50 and binding constant values. They used an ANSA probe to screen 14 hydroxylated PBDEs and found competitive binding with TTR (Ka = 1.4 x 107 M-1 to 6.9 x 108 M-1). Molecular docking analysis revealed a ligand-binding channel in TTR for OH-PBDE binding. Ren and Guo (2012) reported use of a non-radioactive, fluorescin-T4 conjugate designed as a fluorescent probe (vs ANSA probe which is less TTR-specific) to study the binding interaction of multiple hydroxylated PBDEs with differing degrees of bromination and differing hydroxy positions and TTR. Competitive binders were found (IC50 range = 110-219 nM) relative to the natural ligand (T4; IC50 = 260 nM) and Kd values for the competitive binders ranged from 101-210 nM versus T4 (Kd = 239 nM). Weiss et al (2009) initially determined the competitive binding of TTR with PFCs via radioligand-binding assay of Hamers et al (2006) and Lans et al (1993). Ren et al (2016) used a fluorescence displacement assay to study 16 PFCs and found T4 to have an IC50 of 31 nM (Kd = 5 nM), as compared to PFOS (the strongest binder) TC50 of 130 nM (Kd = 20 nM).
The radioligand methods have been criticized for use of hazardous and costly radio-labeled material and physical separation of bound and free T4-[125I] is required. Marchesini et al (2006, 2008) reported a surface plasmon resonance biosensor-based method using rTTR, a surface-based measurement which may not fully characterize the binding reaction of a homogenous solution or matrix. Optimized SPR is more sensitive, amenable to high-throughput screening and easier to perform than RLBAs. Furthermore, hydroxy-metabolites do not endure destructive clean-up/extraction methods and differences in physicochemical qualities from parent compounds complicates separation.
Montano et al (2012) introduced a new method (using a modified method of Murk et al 1994 for in vitro bioactivation of PCBs and PBDEs with an ANSA-TTR displacement assay) to selectively extract metabolites (and limit co-extraction of interferants, like free fatty acids) and derive an IC50 dose-response curve for OH-PBDEs, OH-PCBs, etc. using bioactivated parent compound in a 96-well plate system. IC50 for the natural ligand (T4) was 0.26 uM while the IC50s for the hydroxy metabolites ranged from 0.23-0.63 uM.

Taxonomic applicability:
The transthyretin protein has been found to be highly conserved among vertebrates, as supported by X-ray crystallography studies in man, rat, chicken and fish as well as comparison of amino acid sequence (Richardson 2007). Over time, evolution has driven the nature of the N-terminal region of TTR from a more hydrophobic and longer region (as found in fish and amphibians) to a shorter and more hydrophilic region (as found in the placental mammals). The consequence of this biochemical change in the TTR protein was to change the primary function of TTR from binding and carrying T3 in serum to carrying T4 in serum (as it does almost exclusively in rats, as rats lack TBG during adult life)(Alshehri et al. 2015). Thus, in the placental mammals, TTR operates to carry T4 to specific tissues, where it is displaced, transported across the cell membrane by a different ligand-mediated process, and then converted to T3 via deiodinase enzymes within the cell (where it activates the nuclear receptor to cause downstream effects).
TTR is encoded by a single gene on human chromosome 18 (18q11.2-12.1) (LeBeau and Geurts van Kessel 1991).
TTR is synthesized in the adult liver only by eutherians (birds and placental mammals) and herbivorous marsupials; however, it is also synthesized in the choroid plexus of reptiles, birds and mammals. TTR is one of three thyroid hormone serum transport proteins, along with albumin (ALB) and thyroid-binding globulin (TBG). Over evolutionary time, the N-terminal section of TTR has become shortened and more hydrophilic such that T3 is more tightly bound in birds and reptiles but T4 is more tightly bound to TTR in mammals (Schrieber 2002). They all differ in binding affinity and dissociation rate for both T4 and T3 and together form a buffered system that seeks to keep circulating T4 within a certain range: between the normal concentration of free T4 in serum (30 pM) and solubility limit in serum (2 uM) (Schreiber 2002). Given these differences, more T4 available for cellular uptake likely comes from ALB-bound T4 in capillaries with fast moving blood but TTR-bound T4 is likely more important in slow moving fluid (like CSF)(Schrieber 2002).
Mammalian TTR has a greater affinity for T4 (and lower affinity for T3) in mammals relative to birds and reptiles, neither of which express a high-affinity TBG protein in serum (Schweizer and Kohrle 2013); while Larsson reported the presence of TTR (i.e. thyroxine-binding prealbumin) in all vertebrate species investigated and failed to detect the presence of TBG in cat, rabbit, rat, chicken, frog and salmon. Binding capacity of serum TTR in female rats is lower relative to males (Emerson et al 1990 in Zoeller et al 2007).
According to the evaluation of the empirical taxonomic domain of applicability (tDOA) of an adverse outcome pathway network for thyroid hormone system disruption (THSD) by Haigis et al., 2023, the level of confidence for a linkage between TTR binding in serum and altered thyroid hormone (TH) levels was considered high for mammals (Akiyoshi et al., 2012, Cao et al., 2011, Hallgren and Darnerud, 2002, Kato et al., 2009, Köhrle et al., 1989, Mendel et al., 1992, Monk et al., 2013, Ren et al., 2020, Ren and Guo, 2012, Ućan-Marin et al., 2010, Zhang et al., 2018), and moderate for fish (Akiyoshi et al., 2012, Morgado et al., 2007, Tu et al., 2016, Zhang et al., 2018). For birds and amphibians in vitro evidence of TTR binding is available, however mostly without a clear link to THSD in vivo (Akiyoshi et al., 2012, Eguchi et al., 2008, Ishihara et al., 2003a,b, Kudo et al., 2006, Kudo and Yamauchi, 2005, Ućan-Marin et al., 2010, Yamauchi et al., 2000, 2003). This was supported by structural protein conservation analysis by Haigis et al., 2023. Structural protein conservation of mammalian, fish, avian, amphibian and reptilian TTR was found compared to the human (Homo sapiens) protein target using the U.S. Environmental Protection Agency’s Sequence Alignment to Predict Across Species Susceptibility (SeqAPASS v6.0; seqapass.epa.gov/seqapass/) tool, while acknowledging the potential existence of interspecies differences in conservation. However, a lower level of conservation was found in fish compared to the other vertebrates.

References:
Akiyoshi, S., Sai, G., and Yamauchi, K. (2012). Species-dependent effects of the phenolic herbicide ioxynil with potential thyroid hormone disrupting activity: Modulation of its cellular uptake and activity by interaction with serum thyroid hormone-binding proteins. J. Environ. Sci. 24, 949–955
Alshehri, B., D’Souza, D. G., Lee, J. Y., Petratos, S., & Richardson, S. J. (2015). The Diversity of Mechanisms Influenced by Transthyretin in Neurobiology: Development, Disease and Endocrine Disruption. Journal of Neuroendocrinology, 27(5), 303–323. http://doi.org/10.1111/jne.12271
Andrea et al. 1980
Blake et al 1978
Cao, J., Guo, L. H., Wan, B., and Wei, Y. (2011). In vitro fluorescence displacement investigation of thyroxine transport disruption by bisphenol A. J. Environ. Sci. 23, 315–321.
Cao, J., Y. Lin, L.H. Guo, A.Q. Zhang, Y. Wei, and Y. Yang. 2010. Structure-based investigation on the binding interaction of hydroxylated polybrominated diphenyl ethers with thyroxine transport proteins. Toxicology 277(1-3):20-8.
Chauhan, K. R., Kodavanti, P. R. S., & McKinney, J. D. (2000). Assessing the Role of ortho-Substitution on Polychlorinated Biphenyl Binding to Transthyretin, a Thyroxine Transport Protein. Toxicology and Applied Pharmacology, 162(1), 10–21. http://doi.org/10.1006/taap.1999.8826
Eguchi, R., Ishihara, A., and Yamauchi, K. (2008). Interaction of diethylstilbestrol and ioxynil with transthyretin in chicken serum. Comp. Biochem. Physiol. C Toxicol. Pharmacol. 147, 345–350.
Ferguson et al. 1975
Haigis A-C., Vergauwen L., LaLone C.A., Villeneuve D.L., O'Brien J.M., Knapen D. (2023). Cross-species applicability of an adverse outcome pathway network for thyroid hormone system disruption. Toxicol Sci. 195, 1-27
Hallgren, S., and Darnerud, O. (2002). Polybrominated diphenyl ethers (PBDEs), polychlorinated biphenyls (PCBs) and chlorinated paraffins (CPs) in rats-testing interactions and mechanisms for thyroid hormone effects. Toxicology 177, 227–243.
Ishihara, A., Nishiyama, N., Sugiyama, S. I., and Yamauchi, K. (2003a). The effect of endocrine disrupting chemicals on thyroid hormone binding to Japanese quail transthyretin and thyroid hormone receptor. Gen. Comp. Endocrinol. 134, 36–43. (03)00197-7
Ishihara, A., Sawatsubashi, S., and Yamauchi, K. (2003b). Endocrine disrupting chemicals: Interference of thyroid hormone binding to transthyretins and to thyroid hormone receptors. Mol. Cell. Endocrinol. 199, 105–117.
Kato, Y., Haraguchi, K., Kubota, M., Seto, Y., Ikushiro, S. I., Sakaki, T., Koga, N., Yamada, S., and Degawa, M. (2009). 4-Hydroxy-2,20,3,40,5,50,6-heptachlorobiphenyl-mediated decrease in serum thyroxine level in mice occurs through increase in accumulation of thyroxine in the liver. Drug Metab. Dispos. 37, 2095–2102.
Köhrle, J., Fang, S. L., Yang, Y., Irmscher, K., Hesch, D., Pino, S., Alex, S., and Braverman, L. E. (1989). Rapid effects of the flavonoid EMD 21388 on serum thyroid hormone binding and thyrotropin regulation in the rat. Endocrinology 125, 532–537.
Kudo, Y., Yamauchi, K., Fukazawa, H., and Terao, Y. (2006). In vitro and in vivo analysis of the thyroid system-disrupting activities of brominated phenolic and phenol compounds in Xenopus laevis. Toxicol. Sci. 92, 87–95.
Kudo, Y., and Yamauchi, K. (2005). In vitro and in vivo analysis of the thyroid disrupting activities of phenolic and phenol compounds in Xenopus laevis. Toxicol. Sci. 84, 29–37
Lans, M. C., Klasson-Wehler, E., Willemsen, M., Meussen, E., Safe, S., & Brouwer, A. (1993). STRUCTURE-DEPENDENT, COMPETITIVE INTERACTION OF HYDROXY-POLYCHLOROBIPHENYLS, -DIBENZO-p-DIOXINS AND -DIBENZOFURANS WITH HUMAN TRANSTHYRETIN. Chemico-Biological Interactions, 88, 7–21.
Lans, M. C., Spiertz, C., Brouwer, a, & Koeman, J. H. (1994). Different competition of thyroxine binding to transthyretin and thyroxine-binding globulin by hydroxy-PCBs, PCDDs and PCDFs. European Journal of Pharmacology, 270(2-3), 129–136. http://doi.org/10.1016/0926-6917(94)90054-X
Loubiere et al 2010
Mendel, C. M., Cavalieri, R. R., and Ko¨ hrle, J. (1992). Thyroxine (T4) transport and distribution in rats treated with EMD 21388, a synthetic flavonoid that displaces T4 from transthyretin. Endocrinology 130, 1525–1532.
Monk, J. A., Sims, N. A., Dziegielewska, K. M., Weiss, R. E., Ramsay, R. G., and Richardson, S. J. (2013). Delayed development of specific thyroid hormone-regulated events in transthyretin null mice. Am. J. Physiol. Endocrinol. Metab. 304, E23–E31.
Morgado, I., Hamers, T., Van der Ven, L., and Power, D. M. (2007). Disruption of thyroid hormone binding to sea bream recombinant transthyretin by ioxinyl and polybrominated diphenyl ethers. Chemosphere 69, 155–163.
Ren, X. M., & Guo, L. H. (2012). Assessment of the binding of hydroxylated polybrominated diphenyl ethers to thyroid hormone transport proteins using a site-specific fluorescence probe. Environmental Science and Technology, 46(8), 4633–4640. http://doi.org/10.1021/es2046074
Ren, X. M., Yao, L., Xue, Q., Shi, J., Zhang, Q., Wang, P., Fu, J., Zhang, A., Qu, G., and Jiang, G. (2020). Binding and activity of tetrabromobisphenol a mono-ether structural analogs to thyroid hormone transport proteins and receptors. Environ. Health Perspect. 128, 1–14.
Richardson, S. J. (2007). Cell and molecular biology of transthyretin and thyroid hormones. International Review of Cytology, 258(January), 137–93. http://doi.org/10.1016/S0074-7696(07)58003-4
Schreiber, G. (2002). The evolutionary and integrative roles of transthyrein in thyroid hormone homeostasis. Journal of Endocrinology, 175(1), 61–73. http://doi.org/10.1677/joe.0.1750061
Schweizer and Kohrle 2013
Tu, W., Xu, C., Jin, Y., Lu, B., Lin, C., Wu, Y., and Liu, W. (2016). Permethrin is a potential thyroid-disrupting chemical: In vivo and in silico evidence. Aquat. Toxicol. 175, 39–46
Ućan-Marin, F., Arukwe, A., Mortensen, A. S., Gabrielsen, G. W., and Letcher, R. J. (2010). Recombinant albumin and transthyretin transport proteins from two gull species and human: Chlorinated and brominated contaminant binding and thyroid hormones. Environ. Sci. Technol. 44, 497–504.
Van den Berg, K. J. (1990). Interaction of chlorinated phenols with thyroxine binding sites of human transthyretin, albumin and thyroid binding globulin. Chemico-Biological Interactions, 76(1), 63–75. http://doi.org/10.1016/0009-2797(90)90034-K
Van den Berg, K. J., Van Raaij, J. a G. M., Bragt, P. C., & Notten, W. R. F. (1991). Interactions of halogenated industrial chemicals with transthyretin and effects on thyroid hormone levels in vivo. Archives of Toxicology, 65(1), 15–19. http://doi.org/10.1007/BF01973497
Weiss et al 2009
Weiss, J. M., Andersson, P. L., Zhang, J., Simon, E., Leonards, P. E. G., Hamers, T., & Lamoree, M. H. (2015). Tracing thyroid hormone-disrupting compounds: database compilation and structure-activity evaluation for an effect-directed analysis of sediment. Analytical and Bioanalytical Chemistry, 5625–5634. http://doi.org/10.1007/s00216-015-8736-9
Yamauchi, K., Prapunpoj, P., and Richardson, S. J. (2000). Effect of diethylstilbestrol on thyroid hormone binding to amphibian transthyretins. Gen. Comp. Endocrinol. 119, 329–339.
Yamauchi, K., Ishihara, A., Fukazawa, H., and Terao, Y. (2003). Competitive interactions of chlorinated phenol compounds with 3,30,5-triiodothyronine binding to transthyretin: Detection of possible thyroid-disrupting chemicals in environmental waste water. Toxicol. Appl. Pharmacol. 187, 110–117.
Zhang, J., Grundström, C., Brännström, K., Iakovleva, I., Lindberg, M., Olofsson, A., Andersson, P. L., and Sauer-Eriksson, A. E. (2018). Interspecies variation between fish and human transthyretins in their binding of thyroid-disrupting chemicals. Environ. Sci. Technol. 52, 11865–11874